Caption: Flow chart of ChiMera processes. ChiMera has 3 submodules that can be used separately. The ones signed with “C” are part of the core module, which performs model creation, evaluation and creation of visualization files. “T” represents the translator module that adds KEEG pathway information to the compounds in the edges file. The file can be loaded into Cytoscape or Gephi for visualization. “K” represents the knockout module, which performs gene and reaction knockouts. “V” represents the use of outputs created by ChiMera to create custom maps by third-party tools based on user needs
Paper: ChiMera: an easy to use pipeline for bacterial genome based metabolic network reconstruction, evaluation and visualization. Gustavo Tamasco, et al. BMC Bioinformatics. 2022;23:512. PMC9710178, F2
Pathway figure: ChiMera: an easy to use pipeline for bacterial genome based metabolic network reconstruction, evaluation and visualization
